1-(5-Isoquinolinesulfonyl)-2-Methylpiperazine
Mus musculus, Comparative Toxicogenomics Database, MeSH D019307

1-(5-Isoquinolinesulfonyl)-2-Methylpiperazine results in decreased phosphorylation of protein:
- Map2k1, Map2k2 (PMID 14654170)

1-(5-Isoquinolinesulfonyl)-2-Methylpiperazine results in decreased expression of mRNA:
- Mt1 (PMID 11551972)

Interactions in context:
- 1-(5-Isoquinolinesulfonyl)-2-Methylpiperazine inhibits the reaction [Calcimycin results in increased expression of FOS mRNA] (PMID 1932749)
- 1-(5-Isoquinolinesulfonyl)-2-Methylpiperazine inhibits the reaction [5,8,11,14-Eicosatetraynoic Acid analog results in increased expression of JUNB mRNA] (PMID 8764118)
- 1-(5-Isoquinolinesulfonyl)-2-Methylpiperazine inhibits the reaction [Arachidonic Acid analog results in increased expression of JUNB mRNA] (PMID 8764118)
- 1-(5-Isoquinolinesulfonyl)-2-Methylpiperazine inhibits the reaction [Calcimycin analog results in increased expression of JUNB mRNA] (PMID 8764118)
- 1-(5-Isoquinolinesulfonyl)-2-Methylpiperazine inhibits the reaction [Calcimycin results in increased expression of JUNB mRNA] (PMID 1932749)
- 1-(5-Isoquinolinesulfonyl)-2-Methylpiperazine inhibits the reaction [ciprofibrate analog results in increased expression of JUNB mRNA] (PMID 8764118)
- 1-(5-Isoquinolinesulfonyl)-2-Methylpiperazine inhibits the reaction [Clofibrate results in increased expression of JUNB mRNA] (PMID 8764118)
- 1-(5-Isoquinolinesulfonyl)-2-Methylpiperazine inhibits the reaction [mono-(2-ethylhexyl)phthalate results in increased expression of JUNB mRNA] (PMID 8764118)
- 1-(5-Isoquinolinesulfonyl)-2-Methylpiperazine inhibits the reaction [pirinixic acid results in increased expression of JUNB mRNA] (PMID 8764118)
- 1-(5-Isoquinolinesulfonyl)-2-Methylpiperazine inhibits the reaction [Thapsigargin analog results in increased expression of JUNB mRNA] (PMID 8764118)
- [1-(5-Isoquinolinesulfonyl)-2-Methylpiperazine co-treated with TNF protein] results in decreased phosphorylation of MAP2K1 protein (PMID 14654170)
- [1-(5-Isoquinolinesulfonyl)-2-Methylpiperazine co-treated with TNF protein] results in decreased phosphorylation of MAP2K2 protein (PMID 14654170)
- 1-(5-Isoquinolinesulfonyl)-2-Methylpiperazine inhibits the reaction [Cadmium Chloride results in increased expression of MT1 mRNA] (PMID 11551972, 15142038)
- 1-(5-Isoquinolinesulfonyl)-2-Methylpiperazine inhibits the reaction [Copper results in increased activity of MT1 promoter] (PMID 14576086)
- 1-(5-Isoquinolinesulfonyl)-2-Methylpiperazine inhibits the reaction [zinc chloride results in increased expression of MT1 mRNA] (PMID 11551972)
- 1-(5-Isoquinolinesulfonyl)-2-Methylpiperazine inhibits the reaction [Zinc Sulfate results in increased expression of MT1 mRNA] (PMID 15142038)
- [TNF protein co-treated with 1-(5-Isoquinolinesulfonyl)-2-Methylpiperazine] results in increased activity of NFKB protein (PMID 14654170)
- 1-(5-Isoquinolinesulfonyl)-2-Methylpiperazine inhibits the reaction [Lipopolysaccharides results in increased expression of PTGS2 mRNA] (PMID 18305957)
- 1-(5-Isoquinolinesulfonyl)-2-Methylpiperazine inhibits the reaction [Lipopolysaccharides results in increased expression of PTGS2 protein] (PMID 18305957)
- 1-(5-Isoquinolinesulfonyl)-2-Methylpiperazine inhibits the reaction [soluble tachyzoite antigen, Toxoplasma gondii results in increased expression of PTGS2 mRNA] (PMID 18305957)
- 1-(5-Isoquinolinesulfonyl)-2-Methylpiperazine inhibits the reaction [soluble tachyzoite antigen, Toxoplasma gondii results in increased expression of PTGS2 protein] (PMID 18305957)
- 1-(5-Isoquinolinesulfonyl)-2-Methylpiperazine inhibits the reaction [Tetrachlorodibenzodioxin results in increased expression of PTGS2 mRNA] (PMID 19063610)
- 1-(5-Isoquinolinesulfonyl)-2-Methylpiperazine inhibits the reaction [Cadmium Chloride results in increased expression of SLC30A1 mRNA] (PMID 15142038)
- 1-(5-Isoquinolinesulfonyl)-2-Methylpiperazine inhibits the reaction [Zinc Sulfate results in increased expression of SLC30A1 mRNA] (PMID 15142038)
- 1-(5-Isoquinolinesulfonyl)-2-Methylpiperazine inhibits the reaction [Tetrachlorodibenzodioxin results in increased expression of VEGFA mRNA] (PMID 19063610)

Effects on cell and tissue processes:
- 1-(5-Isoquinolinesulfonyl)-2-Methylpiperazine results in increased apoptotic DNA fragmentation, in Spleen, T-Lymphocytes, Cells, Cultured (PMID 8376790)
- 1-(5-Isoquinolinesulfonyl)-2-Methylpiperazine promotes the reaction [Dexamethasone results in increased apoptotic process], in Killer Cells, Natural, Cells, Cultured (PMID 8132215)
- 1-(5-Isoquinolinesulfonyl)-2-Methylpiperazine promotes the reaction [Dexamethasone results in increased apoptotic process], in T-Lymphocytes, Cytotoxic, Cells, Cultured (PMID 8132215)
- 1-(5-Isoquinolinesulfonyl)-2-Methylpiperazine results in increased apoptotic process, in Spleen, T-Lymphocytes, Cells, Cultured (PMID 8376790)
- [TNF protein co-treated with 1-(5-Isoquinolinesulfonyl)-2-Methylpiperazine] results in increased apoptotic process, in Cell Line, Tumor (PMID 14654170)
- 1-(5-Isoquinolinesulfonyl)-2-Methylpiperazine inhibits the reaction [Calcimycin results in decreased cell population proliferation], in Liver, Mast Cells, Cell Line, Transformed (PMID 1932749)
- 1-(5-Isoquinolinesulfonyl)-2-Methylpiperazine results in increased negative regulation of iron ion import across plasma membrane, in HEK293 Cells (PMID 27681840)
